Text mining of the figure suggests these Homo sapiens genes: RHOA, MTOR, BCL2, BNIP3, MEG3, GRB2

Caption: Manipulation of autophagy in neurons after ischemic stroke. NEP1-40 treatment inhibits autophagic activation via NGR1/RhoA/ROCK signaling pathway and attenuates secondary neuronal damage []. DADLE has been shown to protect ischemic CA1 neurons by activating delta opioid receptor (DOR)-AMPK-autophagy axis []. 4 Schizandrin and DCMQA inhibit neuronal apoptosis via suppression of AMPK/mTOR-mediated autophagy [, ]. TAT-SPK2 interacts with Bcl-2 via its BH3 domain, thereby dissociating it from Beclin 1, activating autophagy and protecting neurons against ischemic injury []. Electroacupuncture pretreatment induces tolerance to cerebral ischemia by inhibiting autophagy through the inhibition of GSK3β []. LncRNA MEG3/miR-378/GRB2 axis is involved in neurological functional impairment targeting autophagy in ischemic stroke []. Icariside II has been reported to attenuate neuronal injury via inhibiting PKG/GSK-3β/autophagy axis [].
Paper: Novel Therapeutic Strategies for Ischemic Stroke: Recent Insights into Autophagy. Xiaocheng Lu, et al. Oxid Med Cell Longev. 2022;2022:3450207. PMC9200548, F1
Pathway figure: Novel Therapeutic Strategies for Ischemic Stroke: Recent Insights into Autophagy
